Data on one enzyme class from the literature (BRENDA) (part 1 of 2)
Reaction: Endolytic cleavage of (1->4)-beta-galactosaminic bonds between N-acetylgalactosamine and either D-glucuronic acid or L-iduronic acid to produce a mixture of Delta4-unsaturated oligosaccharides of different sizes that are ultimately degraded to Delta4-unsaturated tetra- and disaccharides

Reaction and mechanism:
- R1-[beta-D-GalNAc-1,4-L-iduronic acid]-R2 = R1-[beta-D-GalNAc] + [4-deoxy-L-idu-4-enuronic acid]-R2 (related enzyme EC 4.2.2.21); Proteus vulgaris [Hamai 1997]

Substrates and products:
- no substrate: keratan sulfate, heparin, heparan sulfate. Enzyme produces a wide range of differently sized oligosaccharides. After exhaustive degradation, end products are tetra- and disaccharides; Proteus vulgaris [Hamai 1997]
- chondroitin -> ? (32% of the rate with chondroitin-6-sulfate); Proteus vulgaris [Hamai 1997]
- chondroitin 4-sulfate -> ?; Proteus vulgaris [Mazzoni 2008, Hrabetova 2009, Nazari-Robati 2013, Nazari-Robati 2012]
- chondroitin 4-sulfate -> ? (121% of the rate with chondroitin-6-sulfate); Proteus vulgaris [Hamai 1997]
- chondroitin 4-sulfate -> ? (a total of 13 oligosaccharides ranging in size from di- to tetradecasaccharides are identified. Oligosaccharides are composed of repeating unsaturated uronic acid (DELATA UA)-GalNAc disaccharide subunits, with up to the equivalent of one sulfate per disaccharide. Two types of oligosaccharide structures are identified: the first type has an even number of saccharide residues with DELTA(UA) at the nonreducing end and GalNAc at the reducing end and the second type is composed of an odd number of residues with UA at the reducing terminus. Number of sulfates associated with the oligosaccharides increases with the size of the oligosaccharide, up to the equivalent of one sulfate per disaccharide); Proteus vulgaris [Nielsen 2008]
- chondroitin 4-sulfate -> ? (liquid chromatography-mass spectrometry is applied to determine the action pattern of different chondroitin lyases: products of chondroitinase ABC from Proteus vulgaris and chondroitinase AC from Flavobacterium heparinum contain unsaturated oligosaccharides of sizes ranging from disaccharide to decasaccharide, demonstrating that both are endolytic enzymes); Proteus vulgaris, Pedobacter heparinus [Zhang 2009]
- chondroitin 6-sulfate -> ?; Proteus vulgaris [Nazari-Robati 2012]
- chondroitin 6-sulfate -> unsaturated chondroitin 6-sulfate disaccharide; Proteus vulgaris [Hamai 1997]
- chondroitin sulfate -> ?; Proteus vulgaris [Xia 2008]
- chondroitin sulfate A -> ?; Proteus vulgaris [Chen 2014b]
- chondroitin sulfate C -> ?; Proteus vulgaris [Laparra 2008]
- chondroitin sulfate D -> ? (70% of the rate with chondroitin-6-sulfate); Proteus vulgaris [Hamai 1997]
- chondroitin sulfate E -> ? (23% of the rate with chondroitin-6-sulfate); Proteus vulgaris [Hamai 1997]
- chondroitin sulfate proteoglycan -> ? (70% of the rate with chondroitin-6-sulfate); Proteus vulgaris [Hamai 1997]
- dermatan sulfate -> ?; Proteus vulgaris [Nazari-Robati 2012]
- dermatan sulfate -> ? (55% of the rate with chondroitin-6-sulfate); Proteus vulgaris [Hamai 1997]
- dermatan sulfate -> ? (a total of 13 oligosaccharides ranging in size from di- to tetradecasaccharides are identified. Oligosaccharides are composed of repeating unsaturated uronic acid (DELATA UA)-GalNAc disaccharide subunits, with up to the equivalent of one sulfate per disaccharide. Two types of oligosaccharide structures are identified: the first type has an even number of saccharide residues with DELTA(UA) at the nonreducing end and GalNAc at the reducing end and the second type is composed of an odd number of residues with UA at the reducing terminus. Number of sulfates associated with the oligosaccharides increases with the size of the oligosaccharide, up to the equivalent of one sulfate per disaccharide); Proteus vulgaris [Nielsen 2008]
- dermatan sulfate -> unsaturated dermatan sulfate disaccharide + dermatan sulfate oligosaccharides; Pedobacter heparinus [Aguiarand 1999]
- hyaluronan -> ? (1% of the rate with chondroitin-6-sulfate); Proteus vulgaris [Hamai 1997]

Inhibitors (-):
- not inhibitory: Ca2+, Mg2+, Ba2+, Mn2+; Proteus vulgaris [Hamai 1997]
- not inhibitory: ammonium sulfate; Pedobacter heparinus [Aguiarand 1999]
- Cu2+ (1 mM, 80% inhibition); Proteus vulgaris [Hamai 1997]
- Fe2+ (1 mM, 80% inhibition); Proteus vulgaris [Hamai 1997]
- Ni2+ (1 mM, 80% inhibition); Proteus vulgaris [Hamai 1997]
- Zn2+ (1 mM, complete inhibition); Proteus vulgaris [Hamai 1997]

KM:
- 0.031 mM for chondroitin 4-sulfate (mutant Q140A, pH 6.8, 25°C); Proteus vulgaris [Nazari-Robati 2013]
- 0.033 mM for chondroitin 4-sulfate (presence of 1 M sorbitol, pH 6.8, 37°C); Proteus vulgaris [Nazari-Robati 2012]
- 0.034 mM for chondroitin 4-sulfate (mutant Q140G, pH 6.8, 25°C); Proteus vulgaris [Nazari-Robati 2013]
- 0.035 mM for chondroitin 4-sulfate (presence of 1 M trehalose, pH 6.8, 37°C); Proteus vulgaris [Nazari-Robati 2012]
- 0.039 mM for chondroitin 4-sulfate (presence of 20% glycerol, pH 6.8, 37°C); Proteus vulgaris [Nazari-Robati 2012]
- 0.042 mM for chondroitin 4-sulfate (wild-type, pH 6.8, 25°C); Proteus vulgaris [Nazari-Robati 2013]
- 0.044 mM for chondroitin 4-sulfate (pH 6.8, 37°C); Proteus vulgaris [Nazari-Robati 2012]
- 0.05 mM for chondroitin 4-sulfate (mutant Q140N, pH 6.8, 25°C); Proteus vulgaris [Nazari-Robati 2013]
- 0.055 mM for chondroitin 6-sulfate (pH 6.8, 37°C); Proteus vulgaris [Nazari-Robati 2012]
- 0.066 mM for chondroitin-6-sulfate (pH 8.0, 37°C); Proteus vulgaris [Hamai 1997]
- 0.073 mM for chondroitin sulfate A (recombinant protein fused to maltose-binding protein, pH 7.4, 50°C); Proteus vulgaris [Chen 2014b]
- 0.094 mM for dermatan sulfate (pH 6.8, 37°C); Proteus vulgaris [Nazari-Robati 2012]

kcat:
- 100 s-1 for chondroitin 6-sulfate (pH 6.8, 37°C); Proteus vulgaris [Nazari-Robati 2012]
- 48.5 s-1 for dermatan sulfate (pH 6.8, 37°C); Proteus vulgaris [Nazari-Robati 2012]
- 587 s-1 for chondroitin sulfate A (recombinant protein fused to maltose-binding protein, pH 7.4, 50°C); Proteus vulgaris [Chen 2014b]
- 69.7 s-1 for chondroitin 4-sulfate (presence of 1 M sorbitol, pH 6.8, 37°C); Proteus vulgaris [Nazari-Robati 2012]
- 75.8 s-1 for chondroitin 4-sulfate (presence of 1 M trehalose, pH 6.8, 37°C); Proteus vulgaris [Nazari-Robati 2012]
- 78.8 s-1 for chondroitin 4-sulfate (presence of 20% glycerol, pH 6.8, 37°C); Proteus vulgaris [Nazari-Robati 2012]
- 80 s-1 for chondroitin 4-sulfate (mutant Q140N, pH 6.8, 25°C); Proteus vulgaris [Nazari-Robati 2013]
- 83 s-1 for chondroitin 4-sulfate (wild-type, pH 6.8, 25°C); Proteus vulgaris [Nazari-Robati 2013]
- 84.8 s-1 for chondroitin 4-sulfate (pH 6.8, 37°C); Proteus vulgaris [Nazari-Robati 2012]
- 88 s-1 for chondroitin 4-sulfate (mutant Q140A, pH 6.8, 25°C); Proteus vulgaris [Nazari-Robati 2013]
- 89 s-1 for chondroitin 4-sulfate (mutant Q140G, pH 6.8, 25°C); Proteus vulgaris [Nazari-Robati 2013]

kcat/KM:
- 1517 mM-1 s-1 for dermatan sulfate (pH 6.8, 37°C); Proteus vulgaris [Nazari-Robati 2012]
- 1600 mM-1 s-1 for chondroitin 4-sulfate (mutant Q140N, pH 6.8, 25°C); Proteus vulgaris [Nazari-Robati 2013]
- 1800 mM-1 s-1 for chondroitin 6-sulfate (pH 6.8, 37°C); Proteus vulgaris [Nazari-Robati 2012]
- 1933 mM-1 s-1 for chondroitin 4-sulfate (pH 6.8, 37°C); Proteus vulgaris [Nazari-Robati 2012]
- 2000 mM-1 s-1 for chondroitin 4-sulfate (wild-type, pH 6.8, 25°C); Proteus vulgaris [Nazari-Robati 2013]
- 2017 mM-1 s-1 for chondroitin 4-sulfate (presence of 20% glycerol, pH 6.8, 37°C); Proteus vulgaris [Nazari-Robati 2012]
- 2117 mM-1 s-1 for chondroitin 4-sulfate (presence of 1 M sorbitol, pH 6.8, 37°C); Proteus vulgaris [Nazari-Robati 2012]
- 2167 mM-1 s-1 for chondroitin 4-sulfate (presence of 1 M trehalose, pH 6.8, 37°C); Proteus vulgaris [Nazari-Robati 2012]
- 2600 mM-1 s-1 for chondroitin 4-sulfate (mutant Q140G, pH 6.8, 25°C); Proteus vulgaris [Nazari-Robati 2013]
- 2800 mM-1 s-1 for chondroitin 4-sulfate (mutant Q140A, pH 6.8, 25°C); Proteus vulgaris [Nazari-Robati 2013]

Specific activity:
- 310 µmol/min/mg (pH 8.0, 37°C); Proteus vulgaris [Hamai 1997]
- 3180 µmol/min/mg (recombinant protein fused to maltose-binding protein, pH 7.4, 50°C); Proteus vulgaris [Chen 2014b]

Expression:
- when expressed in a mammalian cell, residues N675, N515, N345, N338 and N282 are all glycosylated which prevents secretion of functional enzyme. Directed mutagenesis of selected N-glycosylation sites allows efficient secretion of active chondroitinase. Mutation if residue N751 renders the enzyme inactive. Mutations required for efficient secretion of active enzyme are those eliminating glycosylation at N282, N336, N345, and N515, and mutation of N675 increases the activity still further; Proteus vulgaris [Muir 2010]

Source tissue:
- articular cartilage (immature articular cartilage explants from the superficial and middle layers. Manipulation of glycosaminoglycan content can distinctly alter the growth phenotype of cartilage); Bos taurus [Asanbaeva 2007]
- commercial preparation; Proteus vulgaris [Lee 2010, Jefferson 2011]
- sciatic nerve (sciatic nerve transsection and end-to-end repair, with one nerve injected with chondroitinase ABC and the contralateral nerve treated with vehicle alone); Rattus norvegicus [Graham 2007]
- spinal cord; Rattus norvegicus [Barritt 2006]

Variants:
- engineering of a mammalian expression system of an epitope-tagged chondroitinase ABC protein. At the 5'-end, an optimized KOZAK-ATG sequence is inserted, to allow efficient eukaryotic translation, followed by a 60 base pair secretion sequence from the fish Oreochromis aureus, engineered for efficient crosshost recombinant protein expression. At the 3'-end, a 3xFlag epitope tag is added. The addition of the eukaryotic secretion signal sequence allows secretion, but interferes with function of the secreted enzyme. In contrast, expression of the chondroitinase ABC gene without N-terminal eukaryotic secretion sequence or bacterial hydrophobic leader sequence leads to efficient secretion of a biologically active chondroitinase ABC protein from both immortalized and primary cells. The C-terminal epitope tag can be utilized to follow expression of this protein; Proteus vulgaris [Klueppel 2011]
- Q140A (mutation improves both activity and thermal stability of the enzyme, and additionally improves resistance to trypsin degradation); Proteus vulgaris [Nazari-Robati 2013]
- Q140G (mutation improves both activity and thermal stability of the enzyme, and additionally improves resistance to trypsin degradation); Proteus vulgaris [Nazari-Robati 2013]
- Q140N (mutation reduces the enzyme activity and destabilizes); Proteus vulgaris [Nazari-Robati 2013]

pH optimum:
- 6.8; Proteus vulgaris [Nazari-Robati 2012]
- 7 (assay at); Pedobacter heparinus [Zhang 2009]
- 7.2 (assay at); Proteus vulgaris [Laparra 2008, Mazzoni 2008]
- 8; Proteus vulgaris [Hamai 1997]
- 8 (assay at); Proteus vulgaris [Nielsen 2008]

pH range:
- 7.7 (degeneration of protein above); Proteus vulgaris [Chen 2014b]

Temperature optimum:
- 37 °C; Proteus vulgaris [Hamai 1997, Nazari-Robati 2012]
- 37 °C (assay at); Pedobacter heparinus, Proteus vulgaris [Zhang 2009, Nielsen 2008, Laparra 2008, Mazzoni 2008]
- 55 °C; Proteus vulgaris [Chen 2014b]

pI:
- 8 (and 8.25, isoelectric focusing); Proteus vulgaris [Hamai 1997]
- 8.25 (and 8.0, isoelectric focusing); Proteus vulgaris [Hamai 1997]

Thermal stability:
- in commercial preparations, there is a significant effect of lot and time on thermal stability. Average enzymatic activity is significantly decreased after 1 and 3 days at 39°C and 37°C, resp. The average activity seen after 1 day is significantly different between the two temperatures. Addition of bovine serum albumin preserves enzymatic activity at 1 day, but not 3 days, at 39°C; Proteus vulgaris [Tester 2007]
- 30 °C (210 min, 78% residual activity); Proteus vulgaris [Chen 2014b]
- 40 °C (30 min, 47% loss of activity); Proteus vulgaris [Hamai 1997]
- 47 °C (melting temperature); Proteus vulgaris [Nazari-Robati 2012]
- 49 °C (melting temperature, presence of 20% glycerol); Proteus vulgaris [Nazari-Robati 2012]
- 52 °C (melting temperature, presence of 1 M sorbitol); Proteus vulgaris [Nazari-Robati 2012]
- 54 °C (melting temperature, presence of 1 M trehalose); Proteus vulgaris [Nazari-Robati 2012]

Stability:
- the enzyme catalytic activity and intrinsic fluorescence intensity increase in the presence of cosolvents glycerol, sorbitol and trehalose whereas no considerable conformational changes are observed in far-UV CD spectra. In the presence of trehalose a significant increase in meltin temperature is observed.; Proteus vulgaris [Nazari-Robati 2012]

Storage:
- -18°C, 3 days, complete loss of activity; Proteus vulgaris [Nazari-Robati 2012]
- 25°C, 17 days, complete loss of activity, in presence of 1 M trehalose 85% residual activity after 21 days; Proteus vulgaris [Nazari-Robati 2012]
- 37°C, 10 days, presence of 1 M trehalose, 20% residual activity; Proteus vulgaris [Nazari-Robati 2012]
- 4°C, 21 days, 80% residual activity; Proteus vulgaris [Nazari-Robati 2012]

Cloning:
- expression in HEK-293 cell; Proteus vulgaris [Klueppel 2011]
- fusion protein with maltose-binding protein, expression in Escherichia coli; Proteus vulgaris [Chen 2014b]

Purification:
- isoform chondroitinase B, cell disruption by ultrasound, under mild conditions, solubilization of most of enzyme activity; Pedobacter heparinus [Aguiarand 1999]
- recombinant protein; Proteus vulgaris [Chen 2014b]

Application:
- biotechnology (bond strength of two etch-and-rinse adhesives to chondroitinase ABC treated dentin is investigated. Human extracted molars are treated with chondroitinase ABC. Increased mean values of microtensile bond strength and reduced nanoleakage expression are shown for both adhesives after chondroitinase ABC treatment of the dentin surface. This study supports the hypothesis that adhesion can be enhanced by removal of chondroitin 4/6 sulfate and dermatan sulfate, probably due to a reduced amount of water content and enlarged interfibrillar spaces); Proteus vulgaris [Mazzoni 2008]
- medicine (adult rats that undergo unilateral cervical spared-root lesion exhibit profound sensory deficits for 4 weeks after injury. Delivery of a focal intraspinal injection of the chondroitin sulfate proteoglycan-degrading enzyme chondroitinase ABC (ChABC) is sufficient to restore sensory function after lesion. In vivo electrophysiological recordings confirm that behavioral recovery observed in ChABC-treated rats is consequent on reorganization of intact C7 primary afferent terminals and not regeneration of rhizotomized afferents back into the spinal cord within adjacent segments. These data confirm that intact spinal circuits have a profound influence on functional restoration after spinal cord injury); Proteus vulgaris [Cafferty 2008]
- medicine (antisense vimentin cDNA and ChABC are administered to hemisected rat spinal cords. Using RT-PCR, Western blotting and immunohistochemistry, it is shown that the combined treatment reduces the formation of glial scar and cystic cavities through degrading chondroitin sulfate proteoglycans molecules and inhibiting intermediate filament proteins); Proteus vulgaris [Xia 2008]
- medicine (cervical dorsal column injury and treatment with chondroitinase ABC treatment leads to robust sprouting of both injured and intact descending projections as well as uninjured primary afferents. Enzyme treatment of uninjured animals does not induce sprouting in any system, so both denervation and chondroitin sulfate proteoglycan degradation are required to promote sprouting within the spinal cord. No increase in connectivity of nociceptive neurons or development of mechanical allodynia or thermal hyperalgesia); Rattus norvegicus [Barritt 2006]
- medicine (development of thermostabilized chondroitinase ABC and a system for its sustained local delivery in vivo, obviating the need for chronically implanted catheters and pumps. Presence of with 1M trehalose significantly enhances chondroitinase ABC thermal stability and prolongs enzyme activity. Thermostabilized chondroitinase ABC remains active at 37°C in vitro for up to 4 weeks. Chondroitin sulfate proteoglycan levels remain low in vivo up to 6 weeks post-spinal cord injury when thermostabilized chondroitin sulfate proteoglycan ABC is delivered by a hydrogel-microtube scaffold system. Axonal growth and functional recovery following the sustained local release of thermostabilized chondroitinase ABC versus a single treatment of unstabilized chondroitinase ABC demonstrate significant differences in chondroitin sulfate proteoglycan digestion. Animals treated with thermostabilized chondroitinase ABC in combination with sustained neurotrophin-3 delivery show significant improvement in locomotor function and enhanced growth of cholera toxin B subunit-positive sensory axons and sprouting of serotonergic fibers); Proteus vulgaris [Lee 2010]
- medicine (effects of degrading chondroitin sulfate glycosaminoglycan with Ch'ase ABC in the injured spinal cords of adult cats is assessed. Recovery of skilled locomotion (ladder, peg, and beam) is significantly accelerated in Ch'ase ABC-treated cats compared to controls. Ch'ase ABC-treated cats also show greater recovery of specific skilled locomotor features including intralimb movement patterns and significantly greater paw placement onto pegs. These findings show that intraspinal cleavage of CS GAGs can enhance recovery of function following spinal cord injury in large animals with sophisticated motor behaviors and axonal growth requirements similar to those encountered in humans); Proteus vulgaris [Tester 2008]
- medicine (immediate and long-term effects of a single injection of chABC on chondroitin sulphate proteoglycans, chondroitin sulphate glycosaminoglycan and axon regeneration after unilateral nigrostriatal lesions in adult rats are investigated. In chABC-treated animals, the total chondroitin sulphate glycosaminoglycan remain at low level throughout the 28 day experimental period. This suggests the persistence of active chABC for at least 10 days after injection which is able to digest chondroitin sulphate proteoglycans released from cells during this time. Results suggest that a single injection of chABC can produce an environment conducive to CNS repair for over 10 days); Proteus vulgaris [Lin 2008]
- medicine (incubation of immature articular cartilage in serum-supplemented medium results in expansive growth with a marked increase in tissue volume associated with diminution of tensile integritiy. Treatment with chondroitinase ABC on day 0 leads to a marked reduction of glycosaminoglycan content and enhancement of tensile integrity. Subsequent incubation with enzyme leads to maturational growth with minimal changes in tissue volume and maintenance of tensile intregrity at the enhanced levels); Bos taurus [Asanbaeva 2007]
- medicine (intraspinal delivery of chondroitinase ABC, following T10 hemisections in adult cats, enhances adaptive movement features during a skilled locomotor task and/or promotes plasticity of spinal and supraspinal circuitry. Chondroitinase ABC enhances crossing of a peg walkway post-spinal cord injury and significantly improves ipsilateral hindlimb trajectories and integration into a functional forelimb-hindlimb coordination pattern. Recovery of these complex movements is associated with significant increases in neurofilament immunoreactivity immediately below the spinal cord injury in the ipsilateral white and contralateral gray matter. Significantly more retrogradely labeled right axotomized red nucleus neurons are seen in chondroitinase ABC-treated compared with control-treated cats indicating that a larger number of red nucleus neurons in chondroitinase ABC-treated cats had axons below the lesion level); Proteus vulgaris [Jefferson 2011]
- medicine (it is shown that cervical spinal cord injury (SCI) results in the significantly increased expression of the chondroitin sulfate proteoglycans (CSPGs) NG2, neurocan, and brevican in the distant denervated dorsal column nuclei (DCN). The CSPGs present a potent barrier to reinnervation by regenerating axons from microtransplanted adult sensory neurons following SCI that can be overcome by chondroitinase ABC (chABC) application and increased neurotrophin-3 (NT-3) expression within the nucleus); Proteus vulgaris [Massey 2008]
- medicine (masked intravitreal injection of chondroitinase, human or porcine plasmin into eye of pigs. Spontaneous posterior vitreous detachment occurs more frequently in human plasmin-treated and all plasmin treated eyes than in placebo controls. Treatment with chondroitinase fails to produce an effect); Proteus vulgaris [Hermel 2007]
- medicine (rats with a crush in the dorsal funiculi of the C4 segment of the spinal cord are treated with chondroitinase ABC delivered to the lateral ventricle. Treatment is started at the time of injury or after a 2, 4 or 7 days delay. Behavioural testing over 6 weeks shows that acutely treated animals show improve skilled forelimb reaching compared to controls. Chondroitinase-treated animals show greater axon regeneration than controls. The treatment effect on contact placing, stride length and axon regeneration is not dependent on the timing of the start of treatment, but in skilled paw reaching acutely treated animals recover better function); Proteus vulgaris [Garcia-Alias 2008]
- medicine (role of chondroitinase ABC in the primary and secondary injury post stroke in hypertension. Renovascular hypertensive Sprague-Dawley rats underwent middle cerebral artery occlusion, and were subjected to continuous intra-infarct infusion of chondroitinase ABC for 7 days 24 h later. The intra-infarct infusion of chondroitinase ABC, by degrading accumulated chondroitin sulfate proteoglycans, rescues neuronal loss and increases the levels of growth-associated protein GAP-43 and synaptophysin in both the ipsilateral cortex and ventroposterior thalamic nucleus, indicating enhancd neuron survival as well as augmented axonal growth and synaptic plasticity, eventually improving overall neurological function); Proteus vulgaris [Chen 2014a]
- medicine (sciatic nerve transsection and end-to-end repair, with one nerve injected with chondroitinase ABC and the contralateral nerve treated with vehicle alone. Intrafascial retrograde axonal growth is equivalent in both control and chondroitinase treated conditions. Chondroitinase treatment causes a pronounced reduction in extrofacial retrograde axional growth. The decrease in axon egress from the nerve is coincident with an increase in antegrade regeneration and improved recovery of motor function); Rattus norvegicus [Graham 2007]
- medicine (topical injection of chondroitinase ABC after 15-mm tibial nerve resection can significantly increase the critical length of nerve gap repair by tubulization or artificial nerve placement); Proteus vulgaris [Hattori 2008]
- medicine (treatment with chondroitinase ABC improves motor function and reduces limiting ability of scar tissue to promote axonal regeneration via changing the structure of chondroitin sulfate proteoglycans); Rattus norvegicus [Huang 2006]
- molecular biology (glycosaminoglycans are extracted from cooked haddock muscle. Reverse phase chromatography and digestion with chondroitinase ABC (Chase) is used. FeCl3 is mixed with the purified glycosaminoglycans, and Fe uptake is measured by ferritin formation using an in vitro digestion/Caco-2 cell model. The identificative analyses suggest that chondroitin/dermatan sulfate-related structures promote Fe uptake by Caco-2 cells); Proteus vulgaris [Laparra 2008]

Enzyme: EC 4.2.2.20: chondroitin-sulfate-ABC endolyase.
Class: Lyases > Carbon-oxygen lyases > Acting on polysaccharides
Synonyms: Ch'ase, Ch'ase ABC, chABC, chondroitinase ABC, chondroitinase ABC I, chondroitinase AC, ChS ABC lyase I, EC 4.2.2.4
BRENDA pathways: sulfated glycosaminoglycan metabolism
MetaCyc pathways: chondroitin sulfate degradation I (bacterial); dermatan sulfate degradation I (bacterial)
Protein:
- Bos taurus, Rattus norvegicus, Pedobacter heparinus, Proteus vulgaris [Asanbaeva 2007, Huang 2006, Graham 2007, Barritt 2006, Zhang 2009, Xia 2008, Massey 2008, Tester 2008, Garcia-Alias 2008, Nielsen 2008, Laparra 2008, Mazzoni 2008, Hattori 2008, Lin 2008, Cafferty 2008, Hrabetova 2009, Lee 2010, Muir 2010, Jefferson 2011, Chen 2014a]
- NCTC 4636; induced by chondroitin sulfate, isoenzyme ChS ABC lyase II; Proteus vulgaris [Hamai 1997]
- commercial preparation, different lots; Proteus vulgaris [Tester 2007]
- commercial product; Proteus vulgaris [Hermel 2007]
- isoform chondroitinase B, upon growth on peptone with or without the inducer chondroitin sulfate, high specific activities for chondroitinases during the initial 6 h, which decreased thereafter. In contrast, in tryptic soy broth, high specific activities were obtained after 24 h growth in the presence of the inducer, generating large amounts of chondroitinase-rich extracts; Pedobacter heparinus [Aguiarand 1999]
- P59807; Proteus vulgaris [Klueppel 2011, Nazari-Robati 2013, Nazari-Robati 2012, Chen 2014b]

References:
[Aguiarand 1999] Aguiarand, J.A.K.; Michelacci, Y.M. Preparation and purification of Flavobacterium heparinum chondroitinases AC and B by hydrophobic interaction chromatography (1999), Braz. J. Med. Biol. Res., 32, 545-550.
[Hamai 1997] Hamai, A.; Hashimoto, N.; Mochizuki, H.; Kato, F.; Makiguchi, Y.; Horie, K.; Suzuki, S. Two distinct chondroitin sulfate ABC lyases. An endoeliminase yielding tetrasaccharides and an exoeliminase preferentially acting on oligosaccharides (1997), J. Biol. Chem., 272, 9123-9130.
[Asanbaeva 2007] Asanbaeva, A.; Masuda, K.; Thonar, E.J.; Klisch, S.M.; Sah, R.L. Mechanisms of cartilage growth. Modulation of balance between proteoglycan and collagen in vitro using chondroitinase ABC (2007), Arthritis Rheum., 56, 188-198.
[Huang 2006] Huang, W.; Kuo, W.; Cherng, J.; Hsu, S.; Chen, P.; Huang, S.; Huang, M.; Liu, J.; Cheng, H. Chondroitinase ABC promotes axonal re-growth and behavior recovery in spinal cord injury (2006), Biochem. Biophys. Res. Commun., 349, 963-968.
[Graham 2007] Graham, J.B.; Neubauer, D.; Xue, Q.; Muir, D. Chondroitinase applied to peripheral nerve repair averts retrograde axonal regeneration (2007), Exp. Neurol., 203, 185-195.
[Hermel 2007] Hermel, M.; Schrage, N.F. Efficacy of plasmin enzymes and chondroitinase ABC in creating posterior vitreous separation in the pig: a masked, placebo-controlled in vivo study (2007), Graefes Arch. Clin. Exp. Ophthalmol., 245, 399-406.
[Barritt 2006] Barritt, A.W.; Davies, M.; Marchand, F.; Hartley, R.; Grist, J.; Yip, P.; McMahon, S.B.; Bradbury, E.J. Chondroitinase ABC promotes sprouting of intact and injured spinal systems after spinal cord injury (2006), J. Neurosci., 26, 10856-10867.
[Tester 2007] Tester, N.J.; Plaas, A.H.; Howland, D.R. Effect of body temperature on chondroitinase ABCs ability to cleave chondroitin sulfate glycosaminoglycans (2007), J. Neurosci. Res., 85, 1110-1118.
[Zhang 2009] Zhang, Z.; Park, Y.; Kemp, M.M.; Zhao, W.; Im, A.R.; Shaya, D.; Cygler, M.; Kim, Y.S.; Linhardt, R.J. Liquid chromatography-mass spectrometry to study chondroitin lyase action pattern (2009), Anal. Biochem., 385, 57-64.
[Xia 2008] Xia, Y.; Zhao, T.; Li, J.; Li, L.; Hu, R.; Hu, S.; Feng, H.; Lin, J. Antisense vimentin cDNA combined with chondroitinase ABC reduces glial scar and cystic cavity formation following spinal cord injury in rats (2008), Biochem. Biophys. Res. Commun., 377, 562-566.
[Massey 2008] Massey, J.M.; Amps, J.; Viapiano, M.S.; Matthews, R.T.; Wagoner, M.R.; Whitaker, C.M.; Alilain, W.; Yonkof, A.L.; Khalyfa, A.; Cooper, N.G.; Silver, J.; Onifer, S.M. Increased chondroitin sulfate proteoglycan expression in denervated brainstem targets following spinal cord injury creates a barrier to axonal regeneration overcome by chondroitinase ABC and neurotrophin-3 (2008), Exp. Neurol., 209, 426-445.
[Tester 2008] Tester, N.J.; Howland, D.R. Chondroitinase ABC improves basic and skilled locomotion in spinal cord injured cats (2008), Exp. Neurol., 209, 483-496.
[Garcia-Alias 2008] Garcia-Alias, G.; Lin, R.; Akrimi, S.F.; Story, D.; Bradbury, E.J.; Fawcett, J.W. Therapeutic time window for the application of chondroitinase ABC after spinal cord injury (2008), Exp. Neurol., 210, 331-338.
[Nielsen 2008] Nielsen, T.C.; Meikle, P.J.; Hopwood, J.J.; Fuller, M. Minimum substrate requirements of endoglycosidase activities toward dermatan sulfate by electrospray ionization-tandem mass spectrometry (2008), Glycobiology, 18, 1119-1128.
[Laparra 2008] Laparra, J.M.; Tako, E.; Glahn, R.P.; Miller, D.D. Isolated glycosaminoglycans from cooked haddock enhance nonheme iron uptake by Caco-2 Cells (2008), J. Agric. Food Chem., 56, 10346-10351.
[Mazzoni 2008] Mazzoni, A.; Pashley, D.H.; Ruggeri, A.J.; Vita, F.; Falconi, M.; Di Lenarda, R.; Breschi, L. Adhesion to chondroitinase ABC treated dentin (2008), J. Biomed. Mater. Res. B Appl. Biomater., 86B, 228-236.
[Hattori 2008] Hattori, T.; Matsuyama, Y.; Sakai, Y.; Ishiguro, N.; Hirata, H.; Nakamura, R. Chondrotinase ABC enhances axonal regeneration across nerve gaps (2008), J. Clin. Neurosci., 15, 185-191.
[Lin 2008] Lin, R.; Kwok, J.C.; Crespo, D.; Fawcett, J.W. Chondroitinase ABC has a long-lasting effect on chondroitin sulphate glycosaminoglycan content in the injured rat brain (2008), J. Neurochem., 104, 400-408.
[Cafferty 2008] Cafferty, W.B.; Bradbury, E.J.; Lidierth, M.; Jones, M.; Duffy, P.J.; Pezet, S.; McMahon, S.B. Chondroitinase ABC-mediated plasticity of spinal sensory function (2008), J. Neurosci., 28, 11998-12009.
[Hrabetova 2009] Hrabetova, S.; Masri, D.; Tao, L.; Xiao, F.; Nicholson, C. Calcium diffusion enhanced after cleavage of negatively charged components of brain extracellular matrix by chondroitinase ABC (2009), J. Physiol., 587, 4029-4049.
[Lee 2010] Lee, H.; McKeon, R.J.; Bellamkonda, R.V. Sustained delivery of thermostabilized chABC enhances axonal sprouting and functional recovery after spinal cord injury (2010), Proc. Natl. Acad. Sci. USA, 107, 3340-3345.
[Muir 2010] Muir, E.; Fyfe, I.; Gardiner, S.; Li, L.; Warren, P.; Fawcett, J.; Keynes, R.; Rogers, J. Modification of N-glycosylation sites allows secretion of bacterial chondroitinase ABC from mammalian cells (2010), J. Biotechnol., 145, 103-110.
[Jefferson 2011] Jefferson, S.C.; Tester, N.J.; Howland, D.R. Chondroitinase ABC promotes recovery of adaptive limb movements and enhances axonal growth caudal to a spinal hemisection (2011), J. Neurosci., 31, 5710-5720.
[Klueppel 2011] Klueppel, M. Efficient secretion of biologically active chondroitinase ABC from mammalian cells in the absence of an N-terminal signal peptide (2011), Mol. Cell. Biochem., 351, 1-11.
[Nazari-Robati 2013] Nazari-Robati, M.; Khajeh, K.; Aminian, M.; Mollania, N.; Golestani, A. Enhancement of thermal stability of chondroitinase ABC I by site-directed mutagenesis: an insight from Ramachandran plot (2013), Biochim. Biophys. Acta, 1834, 479-486.
[Chen 2014a] Chen, X.R.; Liao, S.J.; Ye, L.X.; Gong, Q.; Ding, Q.; Zeng, J.S.; Yu, J. Neuroprotective effect of chondroitinase ABC on primary and secondary brain injury after stroke in hypertensive rats (2014), Brain Res., 1543, 324-333.
[Nazari-Robati 2012] Nazari-Robati, M.; Khajeh, K.; Aminian, M.; Fathi-Roudsari, M.; Golestani, A. Co-solvent mediated thermal stabilization of chondroitinase ABC I form Proteus vulgaris (2012), Int. J. Biol. Macromol., 50, 487-492.
[Chen 2014b] Chen, Z.; Li, Y.; Yuan, Q. Expression, purification and thermostability of MBP-chondroitinase ABC I from Proteus vulgaris (2014), Int. J. Biol. Macromol., 72, 6-10.